Role of metformin in VSMCs dysfunction
Metformin and Vascular Diseases: A Focused Review on Smooth Muscle Cell Function. Mingying Deng, et al. Front Pharmacol. 2020;11:635. PMC7227439, F1

Role of metformin in VSMCs dysfunction. Metformin exerts its function of improving the function of VSMCs by regulating the expression and function of genes or proteins closely related to VSMCs proliferation and migration, calcification, contraction, and inflammation. ↑indicates increase or activation, and ↓indicates decrease or suppression. Metformin inhibits VSMCs proliferation: 1. Activates AMPK, inhibits mTOR, down-regulates Skp2 while up-regulates p27. 2. Up-regulates expression of PGC-1β. 3. Activates AMPK, reduces HA synthesis. 4. Activates AMPK, up-regulates P53 and IFI16. Metformin inhibits vascular calcification: 1. Activates AMPKα1 and inhibits Runx2 expression. 2. Activates the AMPK-eNOS-NO pathway. 3. Enhances mitochondrial biogenesis and inhibits PDK4/oxidative stress-mediated apoptotic pathway. Metformin inhibits smooth muscle contraction: 1. Enhances insulin sensitivity and inhibits methylglyoxal activation of renin angiotensin system. 2. Inhibits the rise of [Ca2+]i and [K+]i in VSMCs. Metformin inhibits inflammation: 1. Activates AMPK and up-regulates PTEN expression. 2. Inhibits PI3K-Akt and NF-κB activation. 3. Up-regulates the expression of PGC-1α.

Candidate Homo sapiens genes, from OCR of the figure and alias matching: MTOR, SKP2, IFI16, RUNX2, PDK4
Candidate Mus musculus genes, from OCR of the figure and alias matching: Mtor, tor, Skp2, Runx2, Pdk4
